ZDB-PUB-180530-3 hdgfl3 Drer
GO-CAM causal activity model. Organism: Danio rerio.

Activities:
1. activity of hdgfl3 [PMID 29795395]
   is causally upstream of or within pronephros development [PMID 29795395]

Gene products: hdgfl3